Starch degradation in Haloarcula japonica (strain ATCC 49778 / DSM 6131 / JCM 7785 / NBRC 101032 / NCIMB 13157 / TR-1)

Class: Glycan degradation

Member: Alpha-amylase MalA, gene malA, UniProt L8B068, EC 3.2.1.1
  Endohydrolysis of (1->4)-alpha-D-glucosidic linkages in polysaccharides containing three or more (1->4)-alpha-linked D-glucose units. PMID:23391916
  Regulation: Stable and active over a broad range of NaCl concentrations (0.5 to 4.2 M NaCl), with maximal activity at 2.6 M NaCl. 83% and 94% of the maximum activity at 0.6 and 4.2 M NaCl, respectively. Active and stable also in KCl.
  Location: Cytoplasm
  Function: Alpha-amylase that cleaves starch into oligosaccharides, the first step in starch degradation (By similarity). Endo-acting enzyme which prefers a linear polysaccharide to branched polysaccharides hydrolyzing alpha-1,4 glucosidic bonds efficiently. Also has transglycosylation activity, but does not act on alpha-1,6 bonds. Higher activities of 100%, 79% and 67.8% against amylose, soluble starch and amylopectin, respectively. Lower activity of 22% against glycogen and faint or no activity against alpha-, beta- and gamma-cyclodextrin.
  Evidence for the pathway: by similarity
